Regulator: EIF2S1 (eukaryotic translation initiation factor 2 subunit alpha)
Species: Homo sapiens
Database: CollecTRI2
Regulator class: other regulator or complex
Content: signed links from curated resources and from text mining of abstracts (ExTRI2); counts in brackets are statements of an increase or a decrease

Activated targets (2):
- HBG1 (hemoglobin subunit gamma 1): SIGNOR (2 up, 0 down); PMID 24714526
- HBG2 (hemoglobin subunit gamma 2): SIGNOR (2 up, 0 down); PMID 24714526

Repressed targets (1):
- ATF4 (activating transcription factor 4): SIGNOR (2 up, 2 down); PMID 27629041, 24714526
